Candidate Mus musculus genes, from OCR of the figure and alias matching: H2, Prodh, H3, H20

Caption: Proline metabolic pathway. Proline is oxidized to glutamate by proline dehydrogenase (PRODH) and P5C dehydrogenase (P5CDH) in the mitochondrion. PRODH couples proline oxidation to reduction of CoQ in the electron transport chain. The enzymes P5C synthetase (P5CS) and P5C reductase (PYCR) convert glutamate into proline.
Paper: Proline dehydrogenase is essential for proline protection against hydrogen peroxide induced cell death. Sathish Kumar Natarajan, et al. Free Radic Biol Med. ;53(5):1181-1191. PMC3432146, F1
Pathway figure: Proline metabolic pathway
